Pathway figure: Synthesis of Biologically Relevant 1,2,3- and 1,3,4-Triazoles: From Classical Pathway to Green Chemistry
Paper: PMC8464795
